MNXR102671: PI345P3P 18 1 18 1

Reaction: Phosphatidylinositol 4,5-bisphosphate (homo sapiens, C18:1, C18:1) (MNXM146604) + phosphate (MNXM9) = Pail345p hs 18 1 18 1 (MNXM147553) + H2O (WATER)
Not balanced or not checked.
Compounds:
- Phosphatidylinositol 4,5-bisphosphate (homo sapiens, C18:1, C18:1) (MNXM146604; biggM:pail45p_hs_18_1_18_1)
- phosphate (MNXM9; chebi:43474), HO4P, charge -2, SMILES [H]OP(=O)([O-])[O-]
- Pail345p hs 18 1 18 1 (MNXM147553; biggM:pail345p_hs_18_1_18_1)
- H2O (WATER; mnx:WATER), H2O, charge 0, SMILES [H]O[H]

The same reaction in each source database:
- BiGG PI345P3P_18_1_18_1 (PI345P3P 18 1 18 1): Phosphate + Phosphatidylinositol 4,5-bisphosphate (homo sapiens, C18:1, C18:1) = H2O H2O + Pail345p hs 18 1 18 1[c]
